archaeosine biosynthesis II

2 reactions in ModelSEED biochemistry, ordered through shared intermediates.

1. tRNA-guanine transglycosylase (rxn22465): 7-Cyano-7-deazaguanine + Guanine15-in-tRNA-with-GUN-anticodon <=> Guanine + tRNA-PreQ0. EC 2.4.2.-, 2.4.2.48
2. unnamed reaction (rxn43718): NH3 + tRNA-PreQ0 <=> tRNA-archaeosine

Classes: Nucleic Acid Processing; Macromolecule Modification